Characterised fungal biosynthetic genes: rugulosin A (FunBGCs)

Organism: Talaromyces sp. YE3016

Genes, in cluster order
- rugJ (QZS37290.1; 630 aa, +): MFS-type transporter RugJ

References: PMID 34432466